MNXR202555: reaction in the MetaNetX namespace

Reaction: NADH + H(+) + 2-methylpropanal + NH4(+) = 2-methylpropan-1-amine + NAD(+) + H2O
Mass and charge balanced.
Compounds:
- NADH (MNXM10; chebi:57945), C21H27N7O14P2, charge -2, SMILES NC(=O)C1=CN([C@@H]2O[C@H](COP(=O)([O-])OP(=O)([O-])OC[C@H]3O[C@@H](N4C=NC5=C4N=CN=C5N)[C@H](O)[C@@H]3O)[C@@H](O)[C@H]2O)C=CC1
- H(+) (MNXM1; mnx:PROTON), H, charge 1, SMILES [H+]
- 2-methylpropanal (MNXM5189; chebi:48943), C4H8O, charge 0, SMILES CC(C)C=O
- NH4(+) (MNXM729302; chebi:28938), H4N, charge 1, SMILES [H][N+]([H])([H])[H]
- 2-methylpropan-1-amine (MNXM3816; chebi:57601), C4H12N, charge 1, SMILES CC(C)C[NH3+]
- NAD(+) (MNXM8; chebi:57540), C21H26N7O14P2, charge -1, SMILES NC(=O)C1=CC=C[N+]([C@@H]2O[C@H](COP(=O)([O-])OP(=O)([O-])OC[C@H]3O[C@@H](N4C=NC5=C4N=CN=C5N)[C@H](O)[C@@H]3O)[C@@H](O)[C@H]2O)=C1
- H2O (WATER; mnx:WATER), H2O, charge 0, SMILES [H]O[H]

The same reaction in each source database:
- Rhea 76935: 2-methylpropan-1-amine + NAD(+) + H2O = 2-methylpropanal + NH4(+) + NADH + H(+)
